RRP1B: innate immunity interactions
Curated in InnateDB. Organism: Homo sapiens.

- RNF2 interacts with RRP1B (physical association). anti bait coimmunoprecipitation, epithelial cell, prostate gland, PMID 24457600; affinity chromatography technology, PMID 24457600